Enzyme: NADH:quinone reductase (non-electrogenic)
EC 1.6.5.9
Class: Oxidoreductases > Acting on NADH or NADPH > With a quinone or similar compound as acceptor
Systematic name: NADH:quinone oxidoreductase
Also called: type II NAD(P)H:quinone oxidoreductase; NDE2 (gene name); ndh (gene name); NDH-II; NDH-2; NADH dehydrogenase (quinone) (ambiguous); ubiquinone reductase (ambiguous); coenzyme Q reductase (ambiguous); dihydronicotinamide adenine dinucleotide-coenzyme Q reductase (ambiguous); DPNH-coenzyme Q reductase (ambiguous); DPNH-ubiquinone reductase (ambiguous); NADH-coenzyme Q oxidoreductase (ambiguous); NADH-coenzyme Q reductase (ambiguous); NADH-CoQ oxidoreductase (ambiguous); NADH-CoQ reductase (ambiguous); NADH-ubiquinone reductase (ambiguous); NADH-ubiquinone oxidoreductase (ambiguous); reduced nicotinamide adenine dinucleotide-coenzyme Q reductase (ambiguous); NADH-Q6 oxidoreductase (ambiguous); NADH2 dehydrogenase (ubiquinone) (ambiguous); NADH:ubiquinone oxidoreductase; NADH:ubiquinone reductase (non-electrogenic)

Reaction:
NADH + H+ + a quinone = NAD+ + a quinol

Reactions in KEGG:
NADH + H+ + Quinone <=> NAD+ + Hydroquinone (R07358)
Ubiquinol + NAD+ <=> Ubiquinone + NADH + H+ (R02163)

Substrates:
NADH; H+; quinone

Products:
NAD+; quinol

Pathways:
Oxidative phosphorylation (map00190)
Metabolic pathways (map01100)

Comment:
A flavoprotein (FAD or FMN). Occurs in mitochondria of yeast and plants, and in aerobic bacteria. Has low activity with NADPH. Unlike EC 7.1.1.2, NADH:ubiquinone reductase (H+-translocating), this enzyme does not pump proteons of sodium ions across the membrane. It is also not sensitive to rotenone.

Orthologs:
NADH:ubiquinone reductase (non-electrogenic) (ndh1, K17871): budding yeast NDE2, NDI1, NDE1; Arabidopsis NDA1, NDB4, NDA2, NDB2, NDB3, NDB1
NADH:quinone reductase (non-electrogenic) (ndh, K03885): budding yeast NDE2, NDI1, NDE1; Arabidopsis NDA1, NDB4, NDA2, NDB2, NDB3, NDB1; E. coli ndh
NADH:quinone reductase (non-electrogenic) (K23948)

History:
EC 1.6.5.9 created 2011 (EC 1.6.5.11 created 1972 as EC 1.6.99.5, transferred 2015 to EC 1.6.5.11, incorporated 2019), modified 2019

References:
Bergsma J et al. NADH dehydrogenase and NADH oxidation in membrane vesicle from Bacillus subtilis. Eur J Biochem 120:599-606 (1981) PMID:6800784
Moller IM and Palmer JM. Direct evidence for the presence of a rotenone-resistant NADH dehydrogenase on the inner surface of plant mitochondria. Physiol Plant 54:267-274 (1982)
de Vries S and Grivell LA. Purification and characterization of a rotenone-insensitive NADH:Q6 oxidoreductase from mitochondria of Saccharomyces cerevisiae. Eur J Biochem 176:377-84 (1988) PMID:3138118
Kerscher SJ et al. A single external enzyme confers alternative NADH:ubiquinone oxidoreductase activity in Yarrowia lipolytica. J Cell Sci 112 ( Pt 14):2347-54 (1999) PMID:10381390
Rasmusson AG et al. Alternative NAD(P)H dehydrogenases of plant mitochondria. Annu Rev Plant Biol 55:23-39 (2004) PMID:15725055
Melo AM et al. New insights into type II NAD(P)H:quinone oxidoreductases. Microbiol Mol Biol Rev 68:603-16 (2004) PMID:15590775
